L-tryptophan degradation via pyruvate pathway in Escherichia coli O7:K1 (strain IAI39 / ExPEC)

Class: Amino-acid degradation

Sub-pathway: indole and pyruvate from L-tryptophan
Step 1 of 1: Tryptophanase, gene tnaA (ECIAI39_4312), UniProt B7NR10, EC 4.1.99.1
  L-tryptophan + H2O = indole + pyruvate + NH4(+) [RHEA:19553]
  Cofactors: pyridoxal 5'-phosphate
  Evidence for the pathway: by sequence model
